RHEA:59420: methylamine + O2 + H2O = formaldehyde + H2O2 + NH4(+)

Left side:
- methylamine [methylammonium]: CHEBI:59338; formula CH6N, charge 1; SMILES C[NH3+]
- O2 [dioxygen]: CHEBI:15379; formula O2, charge 0; SMILES O=O
- H2O [water]: CHEBI:15377; formula H2O, charge 0; SMILES O
Right side:
- formaldehyde: CHEBI:16842; formula CH2O, charge 0; SMILES C=O
- H2O2 [hydrogen peroxide]: CHEBI:16240; formula H2O2, charge 0; SMILES OO
- NH4(+) [ammonium]: CHEBI:28938; formula H4N, charge 1; SMILES [NH4+]
Reaction SMILES (left to right): C[NH3+].O=O.[H]O[H]>>[H]C([H])=O.[H]OO[H].[H][N+]([H])([H])[H]
Status: approved, chemically balanced.
Gene Ontology function: GO:0008131 primary methylamine oxidase activity
Cross-references: KEGG R06154
Specific form of: a primary methyl amine + O2 + H2O = an aldehyde + H2O2 + NH4(+) (RHEA:16153)

Enzymes curated in Swiss-Prot (6 proteins, 6 organisms):
- Homo sapiens (Human): AOC3, Amine oxidase [copper-containing] 3 (Q16853; physiological direction left-to-right; experimental; PMID:19588076)
- Pichia angusta (Yeast) (Hansenula polymorpha): AMO, Peroxisomal primary amine oxidase (P12807; physiological direction left-to-right; experimental; PMID:17409383)
- Bos taurus (Bovine): AOC3, Amine oxidase [copper-containing] 3 (Q9TTK6; physiological direction left-to-right; by similarity)
- Mus musculus (Mouse): Aoc3, Amine oxidase [copper-containing] 3 (O70423; physiological direction left-to-right; by similarity)
- Pongo abelii (Sumatran orangutan) (Pongo pygmaeus abelii): AOC3, Amine oxidase [copper-containing] 3 (Q5R9I0; physiological direction left-to-right; by similarity)
- Rattus norvegicus (Rat): Aoc3, Amine oxidase [copper-containing] 3 (O08590; physiological direction left-to-right; by similarity)

Literature: PMID:22238597, PMID:21585208, PMID:19588076
